Candidate Homo sapiens genes, from OCR of the figure and alias matching: SLC7A5, SLC43A1, SLC1A5, AFMID, KMO, BAS, CIT, ACLY, KYNU, HMGCR, FASN
Candidate Mus musculus genes, from OCR of the figure and alias matching: Slc7a5, Slc43a1, Slc1a5, Afmid, Kmo, Bas, Cit, Acly, Kynu, Hmgcr, Acc, Fasn, Scd1, fa

Caption: MYC regulation of essential amino acid and lipid metabolism. MYC activates critical transporters, SLC7A5, SLC43A1, and SLC1A5, to promote essential amino acid transport. BCAT1, which catalyzes the decomposition of branched amino acids, is a downstream target of MYC. MYC promotes tryptophan uptake and metabolism by the kynurenine pathway. MYC coordinates glucose, glutamine, and essential amino acid metabolism to promote fatty acid biosynthesis. Enzymes labeled in red are upregulated by MYC. ACC acetyl-coA carboxylase, ACLY ATP citrate lyase, AFMID arylformamidase, BCAA branched-chain amino acid BCAT branched-chain aminotransferase, BCKA branched-chain α-keto acid, FA fatty acid, FASN fatty acid synthase, Fum fumarate, His histidine, HMG-CoA 3-hydroxy-3-methylglutaryl-CoA, HMGCR 3-hydroxy-3-methyl-glutaryl-coenzyme A reductase, Ile isoleucine, KMO kynurenine-3-monooxygenase, Kyn kynurenine, KYNU kynureninase, Leu leucine, Met methionine, OAA oxaloacetate, Phe phenylalanine, SCD stearoyl-CoA desaturase, Thr threonine, Trp tryptophan, Val valine
Paper: Regulation of cancer cell metabolism: oncogenic MYC in the driver’s seat. Yang Dong, et al. Signal Transduct Target Ther. 2020;5:124. PMC7351732, F3
Pathway figure: MYC regulation of essential amino acid and lipid metabolism
